A human disease entry

[Pathogens]
  Toxocara canis
  Toxocara cati

The disease described above: Toxocariasis
KEGG disease H01056
Category: Parasitic infectious disease

Human toxocariasis is the disease caused by infection of zoonotic roundworms Toxocara canis and T. cati, whose definitive hosts are dogs and cats, respectively. Humans become infected by ingesting either embryonated eggs from soil or raw vegetables. Toxocara larval migration in the body can cause four clinical syndromes, namely visceral larva migrans, ocular larva migrans, and covert/common toxocariasis. These are frequently associated with fever, abdominal pain, cough, wheeze, and hepatomegaly. Ocular larva migrans can lead to visual loss.

[Subgroups]
  Visceral larva migrans
  Ocular larva migrans
  Covert and common toxocariasis

[Classification]
  Human diseases in ICD-11 classification > 01 Certain infectious or parasitic diseases > Parasitic diseases > Helminthiases > Diseases due to nematodes > 1F6D  Toxocariasis
  Genome-based classification of infectious diseases > Parasitic infections (animals) > Infections caused by nematodes

[Cross-references]
  ICD-11: 1F6D
  MeSH: D014120 D007816

[References]
  Rubinsky-Elefant G et al. Human toxocariasis: diagnosis, worldwide seroprevalences and clinical expression of the systemic and ocular forms. Ann Trop Med Parasitol 104:3-23 (2010) doi:10.1179/136485910X12607012373957
  Magnaval JF et al. Highlights of human toxocariasis. Korean J Parasitol 39:1-11 (2001) doi:10.3347/kjp.2001.39.1.1
  Overgaauw PA. Aspects of Toxocara epidemiology: human toxocarosis. Crit Rev Microbiol 23:215-31 (1997) PMID:9347221
  Overgaauw PA. Aspects of Toxocara epidemiology: toxocarosis in dogs and cats. Crit Rev Microbiol 23:233-51 (1997) PMID:9347222
